1-(3-((4-(2-fluorophenyl)piperazin-1-yl)methyl)-4-methoxyphenyl)-2,3,4,9-tetrahydro-1H-pyrido(3,4-b)indole-3-carboxylic acid
Mus musculus, Comparative Toxicogenomics Database, MeSH C539827

Interactions in context:
- 1-(3-((4-(2-fluorophenyl)piperazin-1-yl)methyl)-4-methoxyphenyl)-2,3,4,9-tetrahydro-1H-pyrido(3,4-b)indole-3-carboxylic acid inhibits the reaction [NOX1 protein promotes the reaction [glycylphenylalanine 2-naphthylamide results in increased export of Calcium]] (PMID 24912985)

Effects on cell and tissue processes:
- 1-(3-((4-(2-fluorophenyl)piperazin-1-yl)methyl)-4-methoxyphenyl)-2,3,4,9-tetrahydro-1H-pyrido(3,4-b)indole-3-carboxylic acid analog affects the reaction [NAADP results in increased acrosome reaction], in Spermatozoa (PMID 24451262)
- 1-(3-((4-(2-fluorophenyl)piperazin-1-yl)methyl)-4-methoxyphenyl)-2,3,4,9-tetrahydro-1H-pyrido(3,4-b)indole-3-carboxylic acid analog results in increased acrosome reaction, in Spermatozoa (PMID 24451262)
- 1-(3-((4-(2-fluorophenyl)piperazin-1-yl)methyl)-4-methoxyphenyl)-2,3,4,9-tetrahydro-1H-pyrido(3,4-b)indole-3-carboxylic acid inhibits the reaction [Glucose results in increased autophagosome maturation], in Coronary Vessels, Muscle Cells (PMID 24912985)
- 1-(3-((4-(2-fluorophenyl)piperazin-1-yl)methyl)-4-methoxyphenyl)-2,3,4,9-tetrahydro-1H-pyrido(3,4-b)indole-3-carboxylic acid inhibits the reaction [Glucose results in increased microtubule motor activity], in Coronary Vessels, Muscle Cells (PMID 24912985)
